MNXR186307: reaction in the MetaNetX namespace

Reaction: L-alanine (MNXM1105732) = pyruvate (MNXM23) + L-tyrosine (MNXM76)
Not balanced or not checked.

The same reaction in each source database:
- ModelSEED rxn45449: Pyruvate + L-Tyrosine = L-Alanine
